benzoylcarbonyl-aspartyl-glutamyl-valyl-aspartyl-fluoromethyl ketone
Mus musculus, Comparative Toxicogenomics Database, MeSH C110772

Interactions in context:
- benzoylcarbonyl-aspartyl-glutamyl-valyl-aspartyl-fluoromethyl ketone inhibits the reaction [GW 7845 results in increased cleavage of BID protein] (PMID 17400580)
- benzoylcarbonyl-aspartyl-glutamyl-valyl-aspartyl-fluoromethyl ketone inhibits the reaction [Topotecan results in increased cleavage of BID protein] (PMID 19812371)
- benzoylcarbonyl-aspartyl-glutamyl-valyl-aspartyl-fluoromethyl ketone inhibits the reaction [Topotecan results in increased cleavage of CASP2 protein] (PMID 19812371)
- benzoylcarbonyl-aspartyl-glutamyl-valyl-aspartyl-fluoromethyl ketone inhibits the reaction [Cadmium Chloride results in increased activity of CASP3 protein] (PMID 16728380)
- benzoylcarbonyl-aspartyl-glutamyl-valyl-aspartyl-fluoromethyl ketone inhibits the reaction [Cadmium results in increased activity of CASP3 protein] (PMID 16728380)
- benzoylcarbonyl-aspartyl-glutamyl-valyl-aspartyl-fluoromethyl ketone inhibits the reaction [Chlorpyrifos results in increased activity of and results in increased cleavage of CASP3 protein] (PMID 36252918)
- benzoylcarbonyl-aspartyl-glutamyl-valyl-aspartyl-fluoromethyl ketone inhibits the reaction [deoxynivalenol results in increased expression of and results in increased cleavage of CASP3 protein] (PMID 35925383)
- benzoylcarbonyl-aspartyl-glutamyl-valyl-aspartyl-fluoromethyl ketone inhibits the reaction [methylmercuric chloride results in increased activity of CASP3 protein] (PMID 31330229)
- benzoylcarbonyl-aspartyl-glutamyl-valyl-aspartyl-fluoromethyl ketone inhibits the reaction [Thimerosal results in increased cleavage of CASP3 protein] (PMID 23145070)
- benzoylcarbonyl-aspartyl-glutamyl-valyl-aspartyl-fluoromethyl ketone inhibits the reaction [Tretinoin results in increased activity of CASP3 protein] (PMID 16291826)
- [benzoylcarbonyl-aspartyl-glutamyl-valyl-aspartyl-fluoromethyl ketone results in decreased activity of CASP3 protein] which results in decreased susceptibility to Nanotubes, Carbon (PMID 22664788)
- benzoylcarbonyl-aspartyl-glutamyl-valyl-aspartyl-fluoromethyl ketone inhibits the reaction [GW 7845 results in increased activity of and results in increased cleavage of CASP8 protein] (PMID 17400580)
- benzoylcarbonyl-aspartyl-glutamyl-valyl-aspartyl-fluoromethyl ketone inhibits the reaction [deoxynivalenol results in increased expression of CCL5 mRNA] (PMID 35925383)
- benzoylcarbonyl-aspartyl-glutamyl-valyl-aspartyl-fluoromethyl ketone inhibits the reaction [deoxynivalenol results in increased activity of GPT protein] (PMID 35925383)
- benzoylcarbonyl-aspartyl-glutamyl-valyl-aspartyl-fluoromethyl ketone inhibits the reaction [deoxynivalenol results in increased expression of and results in increased cleavage of GSDME protein] (PMID 35925383)
- benzoylcarbonyl-aspartyl-glutamyl-valyl-aspartyl-fluoromethyl ketone inhibits the reaction [deoxynivalenol results in increased expression of IL18 mRNA] (PMID 35925383)
- benzoylcarbonyl-aspartyl-glutamyl-valyl-aspartyl-fluoromethyl ketone inhibits the reaction [deoxynivalenol results in increased secretion of IL18 protein] (PMID 35925383)
- benzoylcarbonyl-aspartyl-glutamyl-valyl-aspartyl-fluoromethyl ketone inhibits the reaction [deoxynivalenol results in increased expression of IL1B mRNA] (PMID 35925383)
- benzoylcarbonyl-aspartyl-glutamyl-valyl-aspartyl-fluoromethyl ketone inhibits the reaction [deoxynivalenol results in increased expression of IL6 mRNA] (PMID 35925383)
- benzoylcarbonyl-aspartyl-glutamyl-valyl-aspartyl-fluoromethyl ketone inhibits the reaction [deoxynivalenol results in increased secretion of IL6 protein] (PMID 35925383)
- benzoylcarbonyl-aspartyl-glutamyl-valyl-aspartyl-fluoromethyl ketone affects the reaction [deoxynivalenol affects the expression of and results in increased cleavage of PARP1 protein] (PMID 35925383)
- benzoylcarbonyl-aspartyl-glutamyl-valyl-aspartyl-fluoromethyl ketone inhibits the reaction [CD 437 results in increased cleavage of SP1 protein] (PMID 9343396)
- benzoylcarbonyl-aspartyl-glutamyl-valyl-aspartyl-fluoromethyl ketone inhibits the reaction [deoxynivalenol results in increased expression of TNF mRNA] (PMID 35925383)

Effects on cell and tissue processes:
- benzoylcarbonyl-aspartyl-glutamyl-valyl-aspartyl-fluoromethyl ketone inhibits the reaction [Adenosine Triphosphate results in increased apoptotic process], in Peritoneal Cavity, Macrophages, Cells, Cultured (PMID 18984060)
- benzoylcarbonyl-aspartyl-glutamyl-valyl-aspartyl-fluoromethyl ketone inhibits the reaction [decamethrin results in increased apoptotic process], in Thymocytes, Cells, Cultured (PMID 24217896)
- benzoylcarbonyl-aspartyl-glutamyl-valyl-aspartyl-fluoromethyl ketone inhibits the reaction [Lovastatin results in increased apoptotic process], in Breast, Cell Line, Tumor (PMID 15180944)
- benzoylcarbonyl-aspartyl-glutamyl-valyl-aspartyl-fluoromethyl ketone inhibits the reaction [Resveratrol results in increased apoptotic process], in 3T3-L1 Cells (PMID 22137261)
- benzoylcarbonyl-aspartyl-glutamyl-valyl-aspartyl-fluoromethyl ketone inhibits the reaction [Thimerosal results in increased apoptotic process], in Myoblasts, Cell Line (PMID 23145070)
- benzoylcarbonyl-aspartyl-glutamyl-valyl-aspartyl-fluoromethyl ketone inhibits the reaction [triptolide results in increased apoptotic process], in Blood, Cell Line, Tumor (PMID 26990902)
- benzoylcarbonyl-aspartyl-glutamyl-valyl-aspartyl-fluoromethyl ketone inhibits the reaction [alpha-naphthoflavone results in decreased cell growth], in Hippocampus, Neurons, Cell Line (PMID 30508555)
- benzoylcarbonyl-aspartyl-glutamyl-valyl-aspartyl-fluoromethyl ketone inhibits the reaction [Methylphenidate results in decreased cellular metabolic process], in Retina, Cell Line, Tumor (PMID 32748667)
- benzoylcarbonyl-aspartyl-glutamyl-valyl-aspartyl-fluoromethyl ketone inhibits the reaction [ginsenoside Rg1 results in decreased embryo implantation], in Blastocyst (PMID 28371286)
- benzoylcarbonyl-aspartyl-glutamyl-valyl-aspartyl-fluoromethyl ketone inhibits the reaction [deoxynivalenol results in increased L-aspartate:2-oxoglutarate aminotransferase activity], in Serum (PMID 35925383)
- benzoylcarbonyl-aspartyl-glutamyl-valyl-aspartyl-fluoromethyl ketone inhibits the reaction [deoxynivalenol results in increased lipid droplet formation], in Liver (PMID 35925383)
- benzoylcarbonyl-aspartyl-glutamyl-valyl-aspartyl-fluoromethyl ketone inhibits the reaction [enniatins results in increased positive regulation of apoptotic DNA fragmentation], in Blastocyst (PMID 30259633)
- benzoylcarbonyl-aspartyl-glutamyl-valyl-aspartyl-fluoromethyl ketone inhibits the reaction [IL1B protein results in increased positive regulation of apoptotic process], in Heart, Fibroblasts, Cells, Cultured (PMID 12384474)
- benzoylcarbonyl-aspartyl-glutamyl-valyl-aspartyl-fluoromethyl ketone inhibits the reaction [ginsenoside Rg1 results in increased positive regulation of oxidative stress-induced intrinsic apoptotic signaling pathway], in Blastocyst (PMID 28371286)
